Ortholog: SIT4-associating protein SAP185/190
KEGG ortholog K15458
Symbol: SAP185_190

Genes in model organisms
  Saccharomyces cerevisiae (budding yeast): SAP185, SAP190
